# ST13P4
Organism: Homo sapiens
Identifier: Q8IZP2
Protein name: Putative protein FAM10A4

Regulation collected from pathway and interaction resources:
MAP3K3 (Mitogen-activated protein kinase kinase kinase 3) acts on ST13P4 [PhosphoPoint, SPIKE; PMID 14743216, 17145710]

Intercellular roles and location: intracellular